Organism: Mus musculus

Receptors in cell-cell communication lists:
1. Cdh7 (Cadherin-7): listed by Baccin 2020, LIANA mouse consensus, OmniPath ligrecextra; GrowthFactor; secreted ligand; curators' verdict: not expressed; PMID 19200257
2. Itga4 (Integrin alpha-4): listed by ConnectomeDB2025, LIANA mouse consensus; inferred from the human pair; PMID 16517605
3. Itga5 (Integrin alpha-5): listed by ConnectomeDB2025, LIANA mouse consensus; inferred from the human pair; PMID 16517605
4. Itgb1 (Integrin beta-1): listed by ConnectomeDB2025, LIANA mouse consensus; inferred from the human pair; PMID 16517605
5. E9Q3A7: listed by OmniPath ligrecextra

Ligand: Mia
Protein name: Melanoma-derived growth regulatory protein